Causal activity model. Organism: Homo sapiens.

1. 3-oxoacyl-[acyl-carrier-protein] reductase (NADPH) activity, enabled by FASN [GO_REF:0000003, GO_REF:0000116, PMID 26851298]
   O-[S-(3R)-3-hydroxyacylpantetheine-4'-phosphoryl]serine(1-) residue + NADP(3-) => O-(S-3-oxoacylpantetheine-4'-phosphoryl)-L-serine(1-) residue + NADPH(4-) [PMID 26851298]
   occurs in: cytoplasm [GO_REF:0000033]
   part of: fatty acid metabolic process [PMID 26851298]

Gene products: FASN

Model: FASN 3-oxoacyl-[acyl-carrier-protein] reductase (NADPH) activity, RHEA:17397
RHEA:17397 is linked directly to GO:0004316 3-oxoacyl-[acyl-carrier-protein] reductase (NADPH) activity